Pathway figure: Inhibitory nucleotide-binding oligomerization domain (NOD)-like receptors put the brake on NFKB activation via canonical and non-canonical pathways
Paper: NLR-Dependent Regulation of Inflammation in Multiple Sclerosis. Marjan Gharagozloo, et al. Front Immunol. 2017;8:2012. PMC5778124, F6
Possible Homo sapiens genes, matched automatically to the figure's text: CD40, TNF, MYD88, IRAK1, TRAF3, TRAF6, RELB

Caption: Inhibitory nucleotide-binding oligomerization domain (NOD)-like receptors put the brake on NF-κB activation via canonical and non-canonical pathways. Both NLRX1 and NLRP12 inhibit the activation of NF-κB canonical pathway following toll-like receptor (TLR) stimulation. Nlrx1 interacts and inhibits TNF receptor-associated factor (TRAF) 6, while NLRP12 inhibits the phosphorylation of IRAK-1. NLRP12 can also inhibit non-canonical NF-κB signaling through regulation of TRAF3 and NF-κB inducing kinase (NIK).
